ZKSCAN8 (zinc finger protein 192)
Signalling relations curated in SPIKE. Organism: Homo sapiens.

Upstream: ATM regulates (effect not stated) ZKSCAN8 by phosphorylation [Matsuoka 2007, PMID 17525332]
Interacts with: PRNP [PMID 18482256]